MNXR202625: reaction in the MetaNetX namespace

Reaction: CMP (MNXM1103302) + a ganglioside GT3 (MNXM152098) + H(+) (MNXM1) = CMP-N-acetyl-beta-neuraminate (MNXM1103953) + a ganglioside GD3 (MNXM147034)
Mass and charge balanced.
Compounds:
- CMP (MNXM1103302; chebi:60377), C9H12N3O8P, charge -2, SMILES NC1=NC(=O)N([C@@H]2O[C@H](COP(=O)([O-])[O-])[C@@H](O)[C@H]2O)C=C1
- a ganglioside GT3 (MNXM152098; chebi:79216), C49H75N4O37*2, charge -3, SMILES [*]C(=O)N[C@@H](CO[C@@H]1O[C@H](CO)[C@@H](O[C@@H]2O[C@H](CO)[C@H](O)[C@H](O[C@]3(C(=O)[O-])C[C@H](O)[C@@H](NC(C)=O)[C@H]([C@H](O)[C@@H](CO)O[C@]4(C(=O)[O-])C[C@H](O)[C@@H](NC(C)=O)[C@H]([C@H](O)[C@@H](CO)O[C@]5(C(=O)[O-])C[C@H](O)[C@@H](NC(C)=O)[C@H]([C@H](O)[C@H](O)CO)O5)O4)O3)[C@H]2O)[C@H](O)[C@H]1O)[C@@H]([*])O
- H(+) (MNXM1; mnx:PROTON), H, charge 1, SMILES [H+]
- CMP-N-acetyl-beta-neuraminate (MNXM1103953; chebi:57812), C20H29N4O16P, charge -2, SMILES CC(=O)N[C@H]1[C@H]([C@H](O)[C@H](O)CO)O[C@](OP(=O)([O-])OC[C@H]2O[C@@H](N3C=CC(N)=NC3=O)[C@H](O)[C@@H]2O)(C(=O)[O-])C[C@@H]1O
- a ganglioside GD3 (MNXM147034; chebi:79214), C38H59N3O29*2, charge -2, SMILES [*]C(=O)N[C@@H](CO[C@@H]1O[C@H](CO)[C@@H](O[C@@H]2O[C@H](CO)[C@H](O)[C@H](O[C@]3(C(=O)[O-])C[C@H](O)[C@@H](NC(C)=O)[C@H]([C@H](O)[C@@H](CO)O[C@]4(C(=O)[O-])C[C@H](O)[C@@H](NC(C)=O)[C@H]([C@H](O)[C@H](O)CO)O4)O3)[C@H]2O)[C@H](O)[C@H]1O)[C@@H]([*])O

The same reaction in each source database:
- Rhea 77295: a ganglioside GD3 + CMP-N-acetyl-beta-neuraminate = a ganglioside GT3 + CMP + H(+)
